Curated chemical-gene interactions, Comparative Toxicogenomics Database
Organism: Homo sapiens

The compound results in increased expression of protein:
- AHR, CCND1, PCNA (PMID 26219504)
- CYP19A1, ESR1, ESR2 (PMID 35181438)
- COMT, CYP11A1 (PMID 24365113)
- HIF1A, NOS2 (PMID 38844257)
- IGF1R, INSR (PMID 19879930)
- KDR, PTGS2 (PMID 26358519)
- H2AX (PMID 32156659)
- MMP2 (PMID 23462309)
- VEGFA (PMID 32526215)

The compound results in increased phosphorylation of protein:
- EGFR, SRC (PMID 21205633)
- ESR1, IRS1 (PMID 19879930)
- MAPK1, MAPK3 (PMID 26219504)

The compound results in decreased expression of protein:
- IL10, IL5 (PMID 15319175)
- ESR1 (PMID 19879930)
- IFNG (PMID 11266329)
- PGR (PMID 35181438)
- SERPINA7 (PMID 19750101)

The compound results in increased activity of protein:
- CAT, GPX1, SOD1 (PMID 26365763)
- NR1I3 (PMID 28927721)
- RXRB (PMID 18207673)

The compound results in increased expression of mRNA:
- MMP2, MMP9 (PMID 23462309)
- CYP1A1 (PMID 19879930)
- TGFB1 (PMID 27519288)

The compound affects the expression of protein:
- NOS1, NOS2, NOS3 (PMID 32526215)

The compound results in increased secretion of protein:
- IGF1 (PMID 31923581)
- VEGFA (PMID 26358519)

The compound binds to protein:
- AHR (PMID 16705413)

The compound results in decreased expression of mRNA:
- AHR (PMID 27519288)

The compound affects the localization of protein:
- SRC (PMID 28215542)

Interactions in context:
- 4-(5-benzo(1,3)dioxol-5-yl-4-pyridin-2-yl-1H-imidazol-2-yl)benzamide inhibits the reaction [the compound results in decreased expression of AHR mRNA] (PMID 27519288)
- [alpha-naphthoflavone binds to and results in decreased activity of AHR protein] inhibits the reaction [the compound results in increased phosphorylation of and results in increased activity of MAPK1 protein] (PMID 21205633)
- [alpha-naphthoflavone binds to and results in decreased activity of AHR protein] inhibits the reaction [the compound results in increased phosphorylation of and results in increased activity of MAPK3 protein] (PMID 21205633)
- [alpha-naphthoflavone binds to and results in decreased activity of AHR protein] inhibits the reaction [the compound results in increased phosphorylation of and results in increased activity of STAT5B protein] (PMID 21205633)
- [alpha-naphthoflavone binds to and results in decreased activity of AHR protein] which results in decreased susceptibility to the compound (PMID 21205633)
- the compound binds to and results in increased activity of AHR protein (PMID 15515957, 9407059)
- the compound results in decreased expression of and affects the localization of AHR protein (PMID 27519288)
- [Phenanthrolines binds to and results in decreased activity of AHR protein] inhibits the reaction [the compound results in increased phosphorylation of and results in increased activity of MAPK1 protein] (PMID 21205633)
- [Phenanthrolines binds to and results in decreased activity of AHR protein] inhibits the reaction [the compound results in increased phosphorylation of and results in increased activity of MAPK3 protein] (PMID 21205633)
- [Phenanthrolines binds to and results in decreased activity of AHR protein] inhibits the reaction [the compound results in increased phosphorylation of and results in increased activity of STAT5B protein] (PMID 21205633)
- [Phenanthrolines binds to and results in decreased activity of AHR protein] which results in decreased susceptibility to the compound (PMID 21205633)
- alpha-Tocopherol inhibits the reaction [the compound results in increased activity of CAT protein] (PMID 26365763)
- 2-(2-amino-3-methoxyphenyl)-4H-1-benzopyran-4-one inhibits the reaction [the compound results in increased expression of CCND1 protein] (PMID 26219504)
- the compound promotes the reaction [CDK2 protein binds to CCNE1 protein] (PMID 28215542)
- the compound promotes the reaction [CDKN1B protein binds to CCNE1 protein] (PMID 28215542)
- the compound affects the reaction [CDKN1B protein binds to SRC protein] (PMID 28215542)
- the compound results in increased expression of and results in increased activity of CYP1A1 protein (PMID 24365113)
- [AG 1879 results in decreased activity of SRC protein] inhibits the reaction [the compound results in increased phosphorylation of EGFR protein] (PMID 21205633)
- the compound results in increased phosphorylation of and results in increased expression of EGFR protein (PMID 23462309)
- [RTKI cpd results in decreased activity of EGFR protein] inhibits the reaction [the compound results in increased phosphorylation of and results in increased activity of MAPK1 protein] (PMID 21205633)
- [RTKI cpd results in decreased activity of EGFR protein] inhibits the reaction [the compound results in increased phosphorylation of and results in increased activity of MAPK3 protein] (PMID 21205633)
- [RTKI cpd results in decreased activity of EGFR protein] inhibits the reaction [the compound results in increased phosphorylation of and results in increased activity of STAT5B protein] (PMID 21205633)
- [RTKI cpd results in decreased activity of EGFR protein] which results in decreased susceptibility to the compound (PMID 21205633)
- alpha-naphthoflavone inhibits the reaction [the compound results in increased phosphorylation of ESR1 protein] (PMID 35181438)
- ESR1 protein affects the reaction [[Hydrocarbons, Chlorinated co-treated with perfluorooctanoic acid co-treated with perfluorooctane sulfonic acid co-treated with 2,4,5,2',4',5'-hexachlorobiphenyl co-treated with the compound] results in increased secretion of IGF1 protein] (PMID 31923581)
- Fulvestrant promotes the reaction [the compound results in decreased expression of ESR1 protein] (PMID 19879930)
- alpha-Tocopherol inhibits the reaction [the compound results in increased activity of GPX1 protein] (PMID 26365763)
- alpha-naphthoflavone inhibits the reaction [the compound results in increased expression of HIF1A protein] (PMID 38844257)
- [perfluorooctanoic acid co-treated with perfluorooctane sulfonic acid co-treated with Dichlorodiphenyl Dichloroethylene co-treated with 2,4,5,2',4',5'-hexachlorobiphenyl co-treated with the compound] results in increased expression of HSD3B1 mRNA (PMID 34311058)
- [perfluorooctanoic acid co-treated with perfluorooctane sulfonic acid co-treated with Dichlorodiphenyl Dichloroethylene co-treated with 2,4,5,2',4',5'-hexachlorobiphenyl co-treated with the compound] results in increased expression of HSD3B1 protein (PMID 34311058)
- STF-31 inhibits the reaction [[perfluorooctanoic acid co-treated with perfluorooctane sulfonic acid co-treated with Dichlorodiphenyl Dichloroethylene co-treated with 2,4,5,2',4',5'-hexachlorobiphenyl co-treated with the compound] results in increased expression of HSD3B1 protein] (PMID 34311058)
- 1,3-bis(4-hydroxyphenyl)-4-methyl-5-(4-(2-piperidinylethoxy)phenol)-1H-pyrazole inhibits the reaction [[Hydrocarbons, Chlorinated co-treated with perfluorooctanoic acid co-treated with perfluorooctane sulfonic acid co-treated with 2,4,5,2',4',5'-hexachlorobiphenyl co-treated with the compound] results in increased expression of IGF1 mRNA] (PMID 31923581)
- 1,3-bis(4-hydroxyphenyl)-4-methyl-5-(4-(2-piperidinylethoxy)phenol)-1H-pyrazole inhibits the reaction [[Hydrocarbons, Chlorinated co-treated with perfluorooctanoic acid co-treated with perfluorooctane sulfonic acid co-treated with 2,4,5,2',4',5'-hexachlorobiphenyl co-treated with the compound] results in increased secretion of IGF1 protein] (PMID 31923581)
- [Hydrocarbons, Chlorinated co-treated with perfluorooctanoic acid co-treated with perfluorooctane sulfonic acid co-treated with 2,4,5,2',4',5'-hexachlorobiphenyl co-treated with the compound] results in increased expression of and results in increased secretion of IGF1 protein (PMID 31923581)
- [Hydrocarbons, Chlorinated co-treated with perfluorooctanoic acid co-treated with perfluorooctane sulfonic acid co-treated with 2,4,5,2',4',5'-hexachlorobiphenyl co-treated with the compound] results in increased expression of IGF1 mRNA (PMID 31923581)
- Fulvestrant inhibits the reaction [[the compound co-treated with Estradiol] results in increased expression of IGF1R protein] (PMID 19879930)
- Fulvestrant inhibits the reaction [the compound results in increased expression of IGF1R protein] (PMID 19879930)
- [the compound co-treated with Estradiol] results in increased expression of IGF1R protein (PMID 19879930)
- [perfluorooctanoic acid co-treated with perfluorooctane sulfonic acid co-treated with Dichlorodiphenyl Dichloroethylene co-treated with 2,4,5,2',4',5'-hexachlorobiphenyl co-treated with the compound] results in increased phosphorylation of IGF1R protein (PMID 33571556)
- [Hydrocarbons, Chlorinated co-treated with perfluorooctanoic acid co-treated with perfluorooctane sulfonic acid co-treated with 2,4,5,2',4',5'-hexachlorobiphenyl co-treated with the compound] affects the expression of IGFBP2 mRNA (PMID 31923581)
- [Hydrocarbons, Chlorinated co-treated with perfluorooctanoic acid co-treated with perfluorooctane sulfonic acid co-treated with 2,4,5,2',4',5'-hexachlorobiphenyl co-treated with the compound] affects the expression of IGFBP3 mRNA (PMID 31923581)
- Fulvestrant inhibits the reaction [[the compound co-treated with Estradiol] results in increased phosphorylation of IRS1 protein] (PMID 19879930)
- Fulvestrant inhibits the reaction [the compound results in increased phosphorylation of IRS1 protein] (PMID 19879930)
- [the compound co-treated with Estradiol] results in increased phosphorylation of IRS1 protein (PMID 19879930)
- alpha-naphthoflavone inhibits the reaction [the compound results in increased phosphorylation of MAPK1 protein] (PMID 26358519)
- the compound results in increased phosphorylation of and results in increased activity of MAPK1 protein (PMID 21205633)
- N-(2-cyclohexyloxy-4-nitrophenyl)methanesulfonamide inhibits the reaction [the compound results in increased phosphorylation of MAPK1 protein] (PMID 26358519)
- Protein Kinase Inhibitors inhibits the reaction [the compound results in increased phosphorylation of MAPK1 protein] (PMID 26358519)
- alpha-naphthoflavone inhibits the reaction [the compound results in increased phosphorylation of MAPK3 protein] (PMID 26358519)
- the compound results in increased phosphorylation of and results in increased activity of MAPK3 protein (PMID 21205633)
- N-(2-cyclohexyloxy-4-nitrophenyl)methanesulfonamide inhibits the reaction [the compound results in increased phosphorylation of MAPK3 protein] (PMID 26358519)
- Protein Kinase Inhibitors inhibits the reaction [the compound results in increased phosphorylation of MAPK3 protein] (PMID 26358519)
- AG 1879 inhibits the reaction [the compound results in increased expression of MMP2 protein] (PMID 23462309)
- [perfluorooctanoic acid co-treated with perfluorooctane sulfonic acid co-treated with Dichlorodiphenyl Dichloroethylene co-treated with 2,4,5,2',4',5'-hexachlorobiphenyl co-treated with the compound] results in increased expression of and results in increased activity of MMP2 protein (PMID 33571556)
- [perfluorooctanoic acid co-treated with perfluorooctane sulfonic acid co-treated with Dichlorodiphenyl Dichloroethylene co-treated with 2,4,5,2',4',5'-hexachlorobiphenyl co-treated with the compound] results in increased expression of MMP2 mRNA (PMID 33571556)
- picropodophyllin inhibits the reaction [[perfluorooctanoic acid co-treated with perfluorooctane sulfonic acid co-treated with Dichlorodiphenyl Dichloroethylene co-treated with 2,4,5,2',4',5'-hexachlorobiphenyl co-treated with the compound] results in increased activity of MMP2 protein] (PMID 33571556)
- RTKI cpd inhibits the reaction [the compound results in increased expression of MMP2 protein] (PMID 23462309)
- alpha-naphthoflavone inhibits the reaction [the compound results in increased secretion of and results in increased activity of MMP9 protein] (PMID 23462309)
- the compound results in increased secretion of and results in increased activity of MMP9 protein (PMID 23462309)
- RTKI cpd inhibits the reaction [the compound results in increased secretion of and results in increased activity of MMP9 protein] (PMID 23462309)
- 2-(2-amino-3-methoxyphenyl)-4H-1-benzopyran-4-one inhibits the reaction [the compound results in increased expression of PCNA protein] (PMID 26219504)
- alpha-naphthoflavone inhibits the reaction [the compound results in increased expression of PTGS2 protein] (PMID 26358519, 32526215)
- Fulvestrant inhibits the reaction [the compound results in increased expression of PTGS2 protein] (PMID 32526215)
- omega-N-Methylarginine inhibits the reaction [the compound results in increased expression of PTGS2 protein] (PMID 32526215)
- [perfluorooctanoic acid co-treated with perfluorooctane sulfonic acid co-treated with Dichlorodiphenyl Dichloroethylene co-treated with 2,4,5,2',4',5'-hexachlorobiphenyl co-treated with the compound] results in decreased expression of SLC2A4 mRNA (PMID 34311058)
- [perfluorooctanoic acid co-treated with perfluorooctane sulfonic acid co-treated with Dichlorodiphenyl Dichloroethylene co-treated with 2,4,5,2',4',5'-hexachlorobiphenyl co-treated with the compound] results in decreased expression of SLC2A4 protein (PMID 34311058)
- STF-31 inhibits the reaction [[perfluorooctanoic acid co-treated with perfluorooctane sulfonic acid co-treated with Dichlorodiphenyl Dichloroethylene co-treated with 2,4,5,2',4',5'-hexachlorobiphenyl co-treated with the compound] results in decreased expression of SLC2A4 mRNA] (PMID 34311058)
- STF-31 inhibits the reaction [[perfluorooctanoic acid co-treated with perfluorooctane sulfonic acid co-treated with Dichlorodiphenyl Dichloroethylene co-treated with 2,4,5,2',4',5'-hexachlorobiphenyl co-treated with the compound] results in decreased expression of SLC2A4 protein] (PMID 34311058)
- AG 1879 inhibits the reaction [the compound results in increased phosphorylation of SMAD3 protein] (PMID 27519288)
- alpha-naphthoflavone inhibits the reaction [the compound results in increased phosphorylation of SMAD3 protein] (PMID 27519288)
- the compound results in increased phosphorylation of and affects the localization of SMAD3 protein (PMID 27519288)
- alpha-Tocopherol inhibits the reaction [the compound results in increased activity of SOD1 protein] (PMID 26365763)
- [AG 1879 results in decreased activity of SRC protein] inhibits the reaction [the compound results in increased phosphorylation of STAT5B protein] (PMID 21205633)
- [AG 1879 results in decreased activity of SRC protein] which results in decreased susceptibility to the compound (PMID 21205633)
- the compound affects the phosphorylation of and affects the activity of SRC protein (PMID 19879930)
- the compound results in increased phosphorylation of and results in increased activity of STAT5B protein (PMID 21205633)
- alpha-naphthoflavone inhibits the reaction [the compound results in increased expression of TGFB1 mRNA] (PMID 27519288)
- the compound results in increased expression of and results in increased cleavage of TGFB1 protein (PMID 27519288)
- the compound affects the expression of and affects the secretion of TSHB protein (PMID 19750101)
- alpha-naphthoflavone affects the reaction [the compound results in increased expression of VEGFA protein] (PMID 32526215)
- alpha-naphthoflavone inhibits the reaction [the compound results in increased expression of VEGFA protein] (PMID 38844257)
- alpha-naphthoflavone inhibits the reaction [the compound results in increased secretion of VEGFA protein] (PMID 26358519)
- aminoflavone inhibits the reaction [the compound results in increased expression of VEGFA protein] (PMID 38844257)
- Fulvestrant inhibits the reaction [the compound results in increased expression of VEGFA protein] (PMID 32526215)
- the compound results in increased expression of and results in increased secretion of VEGFA protein (PMID 32526215, 38844257)
- omega-N-Methylarginine inhibits the reaction [the compound results in increased expression of VEGFA protein] (PMID 32526215)

Effects on cell and tissue processes:
- alpha-Tocopherol inhibits the reaction [the compound results in increased antioxidant activity], in Caco-2 Cells (PMID 26365763)
- the compound results in increased antioxidant activity, in Caco-2 Cells (PMID 26365763)
- [perfluorooctanoic acid co-treated with perfluorooctane sulfonic acid co-treated with Dichlorodiphenyl Dichloroethylene co-treated with 2,4,5,2',4',5'-hexachlorobiphenyl co-treated with the compound] affects ATP metabolic process, in Granulosa Cells, Cell Line, Transformed (PMID 34311058)
- [[perfluorooctanoic acid co-treated with perfluorooctane sulfonic acid co-treated with Dichlorodiphenyl Dichloroethylene co-treated with 2,4,5,2',4',5'-hexachlorobiphenyl co-treated with the compound] affects ATP metabolic process] which results in increased abundance of Adenosine Triphosphate, in Granulosa Cells, Cell Line, Transformed (PMID 34311058)
- 4,7-phenanthroline analog inhibits the reaction [the compound results in increased cell chemotaxis], in Endometrium, Stromal Cells, Cell Line, Transformed (PMID 35181438)
- AG 1879 inhibits the reaction [the compound results in increased cell chemotaxis], in Endometrium, Stromal Cells, Cell Line, Transformed (PMID 35181438)
- Fulvestrant inhibits the reaction [the compound results in increased cell chemotaxis], in Endometrium, Stromal Cells, Cell Line, Transformed (PMID 35181438)
- the compound results in increased cell chemotaxis, in Endometrium, Stromal Cells, Cell Line, Transformed (PMID 35181438)
- IGF1R protein affects the reaction [[perfluorooctanoic acid co-treated with perfluorooctane sulfonic acid co-treated with Dichlorodiphenyl Dichloroethylene co-treated with 2,4,5,2',4',5'-hexachlorobiphenyl co-treated with the compound] results in increased cell chemotaxis], in Ovary, Cell Line, Tumor, Spheroids, Cellular (PMID 33571556)
- N-(2-cyclohexyloxy-4-nitrophenyl)methanesulfonamide inhibits the reaction [the compound results in increased cell chemotaxis], in Endometrium, Stromal Cells, Cell Line, Transformed (PMID 35181438)
- [perfluorooctanoic acid co-treated with perfluorooctane sulfonic acid co-treated with Dichlorodiphenyl Dichloroethylene co-treated with 2,4,5,2',4',5'-hexachlorobiphenyl co-treated with the compound] results in increased cell chemotaxis, in Ovary, Cell Line, Tumor, Spheroids, Cellular (PMID 33571556)
- the compound results in increased cell migration, in Ovary, Cell Line, Tumor (PMID 33571556)
- [perfluorooctanoic acid co-treated with perfluorooctane sulfonic acid co-treated with Dichlorodiphenyl Dichloroethylene co-treated with 2,4,5,2',4',5'-hexachlorobiphenyl co-treated with the compound] results in increased cell migration, in Ovary, Cell Line, Tumor (PMID 33571556)
- the compound affects cell population proliferation, in MCF-7 Cells (PMID 28215542)
- [perfluorooctanoic acid co-treated with perfluorooctane sulfonic acid co-treated with Dichlorodiphenyl Dichloroethylene co-treated with 2,4,5,2',4',5'-hexachlorobiphenyl co-treated with the compound] results in increased cellular metabolic process, in Granulosa Cells, Cell Line, Transformed, Mitochondria (PMID 34311058)
- the compound results in decreased DNA methylation, in Blood (PMID 20064773)
- the compound results in decreased embryo implantation, in Uterus (PMID 22204795)
- alpha-naphthoflavone inhibits the reaction [the compound results in increased endothelial tube lumen extension], in Microvessels, Endothelial Cells, Cell Line (PMID 26358519)
- the compound results in increased endothelial tube lumen extension, in Microvessels, Endothelial Cells, Cell Line (PMID 26358519)
- N-(2-cyclohexyloxy-4-nitrophenyl)methanesulfonamide inhibits the reaction [the compound results in increased endothelial tube lumen extension], in Microvessels, Endothelial Cells, Cell Line (PMID 26358519)
- Protein Kinase Inhibitors inhibits the reaction [the compound results in increased endothelial tube lumen extension], in Microvessels, Endothelial Cells, Cell Line (PMID 26358519)
- [perfluorooctanoic acid co-treated with perfluorooctane sulfonic acid co-treated with Dichlorodiphenyl Dichloroethylene co-treated with 2,4,5,2',4',5'-hexachlorobiphenyl co-treated with the compound] results in decreased establishment of endothelial barrier, in Ovary, Cell Line, Tumor, Spheroids, Cellular (PMID 33571556)
- [perfluorooctanoic acid co-treated with perfluorooctane sulfonic acid co-treated with Dichlorodiphenyl Dichloroethylene co-treated with 2,4,5,2',4',5'-hexachlorobiphenyl co-treated with the compound] results in decreased glucose import, in Granulosa Cells, Cell Line, Transformed (PMID 34311058)
- the compound results in increased growth, in Body Regions (PMID 23963708)
- the compound results in increased head development, in Head (PMID 25095280)
- the compound affects heme biosynthetic process, in Liver (PMID 18941586)
- the compound affects humoral immune response, in Blood (PMID 15831097)
- the compound affects immunoglobulin production, in Blood (PMID 15831097)
- the compound affects lymphocyte mediated immunity, in Blood (PMID 15831097)
- [perfluorooctanoic acid co-treated with perfluorooctane sulfonic acid co-treated with Dichlorodiphenyl Dichloroethylene co-treated with 2,4,5,2',4',5'-hexachlorobiphenyl co-treated with the compound] results in increased mitochondrion organization, in Granulosa Cells, Cell Line, Transformed, Mitochondria (PMID 34311058)
- the compound affects mitotic cell cycle, in MCF-7 Cells (PMID 28215542)
- alpha-Tocopherol inhibits the reaction [the compound results in increased negative regulation of cell growth], in Caco-2 Cells (PMID 26365763)
- the compound results in increased negative regulation of cell growth, in Caco-2 Cells (PMID 26365763)
- the compound results in increased negative regulation of mitotic cell cycle, in Hep G2 Cells (PMID 26219504)
- [[Persistent Organic Pollutants results in increased abundance of Pesticides] which results in increased abundance of the compound] which results in increased negative regulation of ovarian follicle development, in Ovarian Follicle (PMID 33945905)
- [perfluorooctanoic acid co-treated with perfluorooctane sulfonic acid co-treated with Dichlorodiphenyl Dichloroethylene co-treated with 2,4,5,2',4',5'-hexachlorobiphenyl co-treated with the compound] results in increased oxidative phosphorylation, in Granulosa Cells, Cell Line, Transformed, Mitochondria (PMID 34311058)
- the compound results in increased positive regulation of angiogenesis, in MCF-7 Cells, Heterografts (PMID 32526215)
- the compound results in increased positive regulation of blood vessel branching, in Endothelial Cells, Cell Line (PMID 32526215)
- alpha-naphthoflavone inhibits the reaction [the compound results in increased positive regulation of endothelial cell migration], in Microvessels, Endothelial Cells, Cell Line (PMID 26358519)
- the compound results in increased positive regulation of endothelial cell migration, in Microvessels, Endothelial Cells, Cell Line (PMID 26358519)
- N-(2-cyclohexyloxy-4-nitrophenyl)methanesulfonamide inhibits the reaction [the compound results in increased positive regulation of endothelial cell migration], in Microvessels, Endothelial Cells, Cell Line (PMID 26358519)
- Protein Kinase Inhibitors inhibits the reaction [the compound results in increased positive regulation of endothelial cell migration], in Microvessels, Endothelial Cells, Cell Line (PMID 26358519)
- the compound results in increased positive regulation of endothelial tube morphogenesis, in Endothelial Cells, Cell Line (PMID 32526215)
- alpha-naphthoflavone inhibits the reaction [the compound results in increased positive regulation of ERK1 and ERK2 cascade], in Microvessels, Endothelial Cells, Cell Line (PMID 26358519)
- the compound results in increased positive regulation of ERK1 and ERK2 cascade, in Microvessels, Endothelial Cells, Cell Line (PMID 26358519)
- N-(2-cyclohexyloxy-4-nitrophenyl)methanesulfonamide inhibits the reaction [the compound results in increased positive regulation of ERK1 and ERK2 cascade], in Microvessels, Endothelial Cells, Cell Line (PMID 26358519)
- Protein Kinase Inhibitors inhibits the reaction [the compound results in increased positive regulation of ERK1 and ERK2 cascade], in Microvessels, Endothelial Cells, Cell Line (PMID 26358519)
- [perfluorooctanoic acid co-treated with perfluorooctane sulfonic acid co-treated with Dichlorodiphenyl Dichloroethylene co-treated with 2,4,5,2',4',5'-hexachlorobiphenyl co-treated with the compound] results in increased positive regulation of mitochondrial membrane potential, in Granulosa Cells, Cell Line, Transformed, Mitochondria (PMID 34311058)
- alpha-naphthoflavone inhibits the reaction [the compound results in increased positive regulation of p38MAPK cascade], in Microvessels, Endothelial Cells, Cell Line (PMID 26358519)
- the compound results in increased positive regulation of p38MAPK cascade, in Microvessels, Endothelial Cells, Cell Line (PMID 26358519)
- N-(2-cyclohexyloxy-4-nitrophenyl)methanesulfonamide inhibits the reaction [the compound results in increased positive regulation of p38MAPK cascade], in Microvessels, Endothelial Cells, Cell Line (PMID 26358519)
- Protein Kinase Inhibitors inhibits the reaction [the compound results in increased positive regulation of p38MAPK cascade], in Microvessels, Endothelial Cells, Cell Line (PMID 26358519)
- alpha-Tocopherol inhibits the reaction [the compound results in increased positive regulation of reactive oxygen species biosynthetic process], in Caco-2 Cells (PMID 26365763)
- the compound results in increased positive regulation of reactive oxygen species biosynthetic process, in Caco-2 Cells (PMID 26365763)
- [perfluorooctanoic acid co-treated with perfluorooctane sulfonic acid co-treated with Dichlorodiphenyl Dichloroethylene co-treated with 2,4,5,2',4',5'-hexachlorobiphenyl co-treated with the compound] affects progesterone secretion, in Granulosa Cells, Cell Line, Transformed (PMID 34311058)
- [[perfluorooctanoic acid co-treated with perfluorooctane sulfonic acid co-treated with Dichlorodiphenyl Dichloroethylene co-treated with 2,4,5,2',4',5'-hexachlorobiphenyl co-treated with the compound] affects progesterone secretion] which results in increased secretion of Progesterone, in Granulosa Cells, Cell Line, Transformed (PMID 34311058)
- the compound affects regulation of nitric oxide biosynthetic process, in MCF-7 Cells (PMID 32526215)
- the compound results in decreased regulation of respiratory system process, in Lung (PMID 31362153)
- the compound affects regulation of thyroid-stimulating hormone secretion, in Serum (PMID 19750101)
- the compound results in decreased T-helper 1 cell cytokine production, in Plasma (PMID 11266329)
- [the compound results in decreased thyroid hormone generation] which results in decreased abundance of Thyroxine, in Serum (PMID 27219111)
- [the compound results in decreased thyroid hormone generation] which results in decreased abundance of Triiodothyronine, in Serum (PMID 27219111)
- the compound affects thyroid hormone metabolic process, in Serum (PMID 19750101)
- [the compound results in decreased type II interferon production] which results in decreased expression of IFNG protein, in Plasma (PMID 11266329)
- 2-(2-amino-3-methoxyphenyl)-4H-1-benzopyran-4-one inhibits the reaction [the compound results in increased wound healing, spreading of cells], in Breast, Cell Line, Tumor (PMID 27519288)
- 4-(5-benzo(1,3)dioxol-5-yl-4-pyridin-2-yl-1H-imidazol-2-yl)benzamide inhibits the reaction [the compound results in increased wound healing, spreading of cells], in Breast, Cell Line, Tumor (PMID 27519288)
- 4,7-phenanthroline analog inhibits the reaction [the compound results in increased wound healing, spreading of cells], in Endometrium, Stromal Cells, Cell Line, Transformed (PMID 35181438)
- AG 1879 inhibits the reaction [the compound results in increased wound healing, spreading of cells], in Endometrium, Stromal Cells, Cell Line, Transformed (PMID 35181438)
- Fulvestrant inhibits the reaction [the compound results in increased wound healing, spreading of cells], in Endometrium, Stromal Cells, Cell Line, Transformed (PMID 35181438)
- the compound results in increased wound healing, spreading of cells, in Breast, Cell Line, Tumor (PMID 27519288)
- the compound results in increased wound healing, spreading of cells, in Endometrium, Stromal Cells, Cell Line, Transformed (PMID 35181438)
- N-(2-cyclohexyloxy-4-nitrophenyl)methanesulfonamide inhibits the reaction [the compound results in increased wound healing, spreading of cells], in Endometrium, Stromal Cells, Cell Line, Transformed (PMID 35181438)
- pyrazolanthrone inhibits the reaction [the compound results in increased wound healing, spreading of cells], in Breast, Cell Line, Tumor (PMID 27519288)
- SB 203580 inhibits the reaction [the compound results in increased wound healing, spreading of cells], in Breast, Cell Line, Tumor (PMID 27519288)

Compound: Hexachlorobenzene (MeSH D006581)
